AT1G14960, polyyketide cyclase/dehydrase and lipid transport superfamily protein (Arabidopsis thaliana)
============================================================

Lipid-related gene in the LIPID MAPS Proteome Database (LMP010594). Gene ID 838061. UniProt Q93WB5.

Synonyms: F10B6.39; F10B6_39
GO process: defense response (IEA); response to biotic stimulus (IEA)
Domains: Bet_v_I_dom; MLP_dom; START-like domain